# Glutathione-regulated potassium-efflux system protein kefC (kefC, b0047, UniProt P03819)

Organism: Escherichia coli K-12 MG1655
Location: Cell inner membrane; Multi-pass membrane protein
General function: Involved in solute:hydrogen antiporter activity
Specific function: Transport system that facilitates potassium-efflux, possibly by potassium-proton antiport

## Gene Ontology
Component: cell part; integral to membrane; intrinsic to membrane; membrane part
Function: binding; catalytic activity; cation transmembrane transporter activity; ion transmembrane transporter activity; solute:cation antiporter activity; solute:hydrogen antiporter activity; substrate-specific transmembrane transporter activity; transmembrane transporter activity; transporter activity
Process: cation transport; establishment of localization; ion transport; metabolic process; monovalent inorganic cation transport; potassium ion transport; transmembrane transport; transport

## References
PMID 9278503, PMID 15919996, PMID 16738553, PMID 2046548, PMID 1325937, PMID 6159575, PMID 1630901